Reaction: H(+) (MNXM1) + pyruvate (MNXM23) + sulfate (MNXM58) + NH4(+) (MNXM729302) = L-serine O-sulfate (MNXM4643) + H2O (WATER)
Mass and charge balanced.

The same reaction in each source database:
- KEGG: L-Serine O-sulfate + H2O <=> Pyruvate + Ammonia + Sulfate
- MetaCyc: H2O + L-serine O-sulfate = H+ + ammonium + sulfate + pyruvate
- Rhea: L-serine O-sulfate + H2O = sulfate + pyruvate + NH4(+) + H(+)
- ModelSEED: H2O + L-Serine O-sulfate = NH3 + Pyruvate + Sulfate + H+
- ModelSEED: H2O + L-Serine O-sulfate = Pyruvate + Sulfate + H+ + NH4+

Names: L-serine-O-sulfate ammonia-lyase (pyruvate-forming); L-Serine-O-sulfate ammonia-lyase (pyruvate-forming); (L-SOS)lyase; R00532; serine-sulfate ammonia-lyase
EC numbers: 4.3.1.10 (serine-sulfate ammonia-lyase)
Source identifiers: KEGG R00532, MetaCyc SERINE-SULFATE-AMMONIA-LYASE-RXN, Rhea 15605, ModelSEED rxn00382, ModelSEED rxn40713
MetaNetX MNXR106565
